A drug group

This drug group is Carbamide.
KEGG drug group DG00183

Members
* D00023  Urea (JP19/USP)  <JP>
* D03383  Carbamide peroxide (USP)

Comment
* ATC code: B05BC02 D02AE01
